Organism: Homo sapiens

Subunits
Bromodomain-containing protein 1 (BRD1, UniProt O95696). Component of the MOZ/MORF complex which has a histone H3 acetyltransferase activity.
Peregrin (BRPF1, UniProt P55201). Component of the MOZ/MORF complex which has a histone H3 acetyltransferase activity. Positively regulates the transcription of RUNX1 and RUNX2.
Bromodomain and PHD finger-containing protein 3 (BRPF3, UniProt Q9ULD4). Component of the MOZ/MORF complex which has a histone H3 acetyltransferase activity.
Chromatin modification-related protein MEAF6 (MEAF6, UniProt Q9HAF1). Component of the NuA4 histone acetyltransferase complex which is involved in transcriptional activation of select genes principally by acetylation of nucleosomal histone H4 and H2A. This modification may both alter nucleosome - DNA interactions and promote interaction of the modified histones with other proteins which positively regulate transcription. Component of the HBO1 complex which has a histone H4-specific acetyltransferase activity, a reduced activity toward histone H3 and is responsible for the bulk of histone H4 acetylation in vivo. Component of the MOZ/MORF complex which has a histone H3 acetyltransferase activity.
Inhibitor of growth protein 5 (ING5, UniProt Q8WYH8). Component of the HBO1 complex which has a histone H4-specific acetyltransferase activity, a reduced activity toward histone H3 and is responsible for the bulk of histone H4 acetylation in vivo. Component of the MOZ/MORF complex which has a histone H3 acetyltransferase activity. Through chromatin acetylation it may regulate DNA replication and may function as a transcriptional coactivator.
Histone acetyltransferase KAT7 (KAT7, UniProt O95251), EC 2.3.1.48. Component of the HBO1 complex which has a histone H4-specific acetyltransferase activity, a reduced activity toward histone H3 and is responsible for the bulk of histone H4 acetylation in vivo. Through chromatin acetylation it may regulate DNA replication and act as a coactivator of TP53-dependent transcription. Specifically represses AR-mediated transcription.
Histone acetyltransferase KAT6A (KAT6A, UniProt Q92794), EC 2.3.1.48. Histone acetyltransferase that acetylates lysine residues in histone H3 and histone H4 (in vitro). Component of the MOZ/MORF complex which has a histone H3 acetyltransferase activity. May act as a transcriptional coactivator for RUNX1 and RUNX2.
Histone acetyltransferase KAT6B (KAT6B, UniProt Q8WYB5), EC 2.3.1.48. Histone acetyltransferase which may be involved in both positive and negative regulation of transcription. Required for RUNX2-dependent transcriptional activation. May be involved in cerebral cortex development. Component of the MOZ/MORF complex which has a histone H3 acetyltransferase activity.
Protein Jade-2 (JADE2, UniProt Q9NQC1). Component of the HBO1 complex which has a histone H4-specific acetyltransferase activity, a reduced activity toward histone H3 and is responsible for the bulk of histone H4 acetylation in vivo.
Protein Jade-3 (JADE3, UniProt Q92613). Component of the HBO1 complex which has a histone H4-specific acetyltransferase activity, a reduced activity toward histone H3 and is responsible for the bulk of histone H4 acetylation in vivo.
Protein Jade-1 (JADE1, UniProt Q6IE81). Component of the HBO1 complex which has a histone H4-specific acetyltransferase activity, a reduced activity toward histone H3 and is responsible for the bulk of histone H4 acetylation in vivo. Transcriptional coactivator, it may also promote acetylation of nucleosomal histone H4 by KAT5. Promotes apoptosis. May act as a renal tumor suppressor.

Enzyme or complex: ING5 complex